Arc function in mGluR-LTD
The Immediate Early Gene Arc/Arg3.1: Regulation, Mechanisms, and Function. Clive R. Bramham, et al. J Neurosci. 2008 Nov 12;28(46):11760-11767. PMC2615463, F1

Model of Arc function in mGluR-LTD. Group I mGluRs activate eEF2K via calcium–calmodulin (CaM). eEF2K phosphorylates eEF2, which inhibits elongation generally but rapidly increases de novo Arc translation. Arc forms a complex with endophilin2/3 (Endo) and dynamin (Dyn) and induces the internalization of AMPAR. FMRP inhibits the translation of Arc at the basal state. Arc induction alone is not sufficient for mGluR-LTD, indicating that mGluR activates another pathway that is required to internalize AMPAR. In Fmr1 KO mice, the synthesis of Arc protein is constitutively de-repressed, and de novo synthesis of Arc is not required for mGluR-LTD. This figure was adapted with permission from , their Figure 8. FMRP, Fragile-X mental retardation protein.

Possible Homo sapiens genes, matched automatically to the figure's text: EEF2K, ARC, EEF2
